ILV1 (SGD:S000000888)
GO-CAM causal activity model. Organism: Saccharomyces cerevisiae S288C.

Annotated activities:
- ILV1 acts in L-threonine catabolic process [PMID 7042346]
- ILV1 acts in L-isoleucine biosynthetic process [PMID 5345980]
- ILV1 has threonine deaminase activity [PMID 5345980]
Other statements:
- ILV1 (located in mitochondrion) [PMID 14562095]